Gautam2020-Metabolic network of Thermotoga sp. Strain RQ7 (BioModels BIOMD0000001092): genome-scale metabolic model of Thermotoga sp. RQ7
As in DOI: 10.1007/s12010-020-03470-z

The model has 692 reactions, 538 metabolites and 407 genes. Metabolites by compartment: cytosol 434, extracellular space 104.
The model assigns no subsystems; reactions are grouped by the KEGG pathway of their KEGG reaction, so a group may be only a fragment of its pathway.

Subsystems (reactions, genes):
- Reactions with no subsystem: 153, 101
- Exchange and demand reactions: 113, 0
- Transport reactions: 97, 96
- Purine metabolism: 44, 24
- Pyrimidine metabolism: 41, 26
- Arginine and proline metabolism: 21, 15
- Alanine, aspartate and glutamate metabolism: 20, 16
- Phenylalanine, tyrosine and tryptophan biosynthesis: 19, 18
- Cysteine and methionine metabolism: 18, 14
- Pyruvate metabolism: 15, 15
- Glycine, serine and threonine metabolism: 15, 15
- Nicotinate and nicotinamide metabolism: 14, 18
- Amino sugar and nucleotide sugar metabolism: 12, 13
- Valine, leucine and isoleucine biosynthesis: 12, 8
- Carbon fixation pathways in prokaryotes: 12, 12
- Pentose phosphate pathway: 11, 11
- One carbon pool by folate: 10, 11
- Pantothenate and CoA biosynthesis: 10, 9
- Pentose and glucuronate interconversions: 10, 12
- Fructose and mannose metabolism: 9, 8
- Carbon fixation in photosynthetic organisms: 9, 10
- Methane metabolism: 9, 9
- Glyoxylate and dicarboxylate metabolism: 8, 8
- Biotin metabolism: 8, 1
- Lysine biosynthesis: 8, 8
- Histidine metabolism: 8, 8
- Terpenoid backbone biosynthesis: 8, 6
- D-Glutamine and D-glutamate metabolism: 7, 3
- Glycolysis / Gluconeogenesis: 7, 6
- Starch and sucrose metabolism: 7, 8
- Glutathione metabolism: 7, 4
- Peptidoglycan biosynthesis: 7, 7
- Sulfur metabolism: 7, 7
- Folate biosynthesis: 7, 4
- Riboflavin metabolism: 7, 3
- Nitrogen metabolism: 6, 4
- Galactose metabolism: 5, 8
- Cyanoamino acid metabolism: 4, 1
- Taurine and hypotaurine metabolism: 4, 3
- Fatty acid biosynthesis: 4, 4
- Citrate cycle (TCA cycle): 4, 4
- Glycerolipid metabolism: 3, 4
- Valine, leucine and isoleucine degradation: 3, 1
- Glucosinolate biosynthesis: 3, 1
- Thiamine metabolism: 3, 1
- beta-Alanine metabolism: 3, 2
- Novobiocin biosynthesis: 2, 5
- Streptomycin biosynthesis: 2, 2
- D-Alanine metabolism: 2, 3
- Phenylalanine metabolism: 2, 6
- Tropane, piperidine and pyridine alkaloid biosynthesis: 2, 4
- Ascorbate and aldarate metabolism: 2, 2
- Butanoate metabolism: 1, 2
- C5-Branched dibasic acid metabolism: 1, 2
- Tryptophan metabolism: 1, 0
- Butirosin and neomycin biosynthesis: 1, 1
- Glycerophospholipid metabolism: 1, 2
- Inositol phosphate metabolism: 1, 1
- Benzoxazinoid biosynthesis: 1, 1
- Benzoate degradation: 1, 2
- Dioxin degradation: 1, 2
- Xylene degradation: 1, 2
- Ubiquinone and other terpenoid-quinone biosynthesis: 1, 4
- Tyrosine metabolism: 1, 4
- Isoquinoline alkaloid biosynthesis: 1, 4
- Tetracycline biosynthesis: 1, 2
- Aflatoxin biosynthesis: 1, 2
- Propanoate metabolism: 1, 2
- Lysine degradation: 1, 0

Biomass reaction Biomass objective function: 4.876 Protein + 0.642 RNA + 0.101 DNA + 0.104 Lipid + 0.026 Peptidoglycan subunit of Thermotoga sp. RQ7 + 0.432 Glycogen + 0.027 Polyamines + 0.238 Ions + 0.044 Solubles + 27 ATP + 27 H2O => Biomass + 27 ADP + 27 Phosphate + 27 H